Candidate Homo sapiens genes, from OCR of the figure and alias matching: GPX4, SLC7A11

Caption: Components of the ferroptotic pathway evaluated in the present study. In this study, the effect of warm anoxia-reoxygenation on the main initially discovered elements of the ferroptotic pathway was evaluated in RPTECs derived from mouse or the native hibernator Syrian hamster. The cystine-glutamine antiporter (xCT) facilitates the transport of cystine into the cells, which is required for the synthesis of glutathione (GSH). Glutathione peroxidase 4 (GPX4) is the only GPX isoenzyme capable of reducing cell membrane polyunsaturated phospholipid hydroperoxides, and in this reaction, it oxidizes GSH. Labile bivalent iron (Fe2+) is necessary for cell membrane lipid peroxidation, while ferritin stores the labile bivalent iron in its nontoxic trivalent form (Fe3+) preventing lipid peroxidation. Our study showed that the lack of lipid peroxidation, assessed by the cellular malondialdehyde (MDA), in hamster RPTECs subjected to warm anoxia-reoxygenation might result from the increased xCT and ferritin expression.
Paper: Factors that May Protect the Native Hibernator Syrian Hamster Renal Tubular Epithelial Cells from Ferroptosis Due to Warm Anoxia-Reoxygenation. Theodoros Eleftheriadis, et al. Biology (Basel). 2019 Jun;8(2):22. PMC6627611, F5
Pathway figure: Components of the ferroptotic pathway evaluated in the present study
